gskA
Dictyostelium discoideum, Gene Ontology annotations (dictyBase)

Regulator gene: DDB_G0272110, GSK family protein kinase

Targets (5):
- DDB_G0287875 (Q1ZXE2), ras association domain-containing protein: target of protein serine/threonine kinase activity, direct assay, PMID 23135995
- racE (Q23862), Rho GTPase: target of protein serine/threonine kinase activity, direct assay, during or as part of response to cAMP, PMID 31263268
- pdeD (Q8MLZ3), beta-lactamase domain-containing protein: target of protein serine kinase activity, direct assay, PMID 29626371
- DDB_G0293044 (Q54CD2), hypothetical protein: target of protein serine kinase activity, direct assay, PMID 29626371
- dct (Q9NHF6), hypothetical protein: target of protein serine kinase activity, direct assay, PMID 29626371
